# dabrafenib
Type: chemical
Organism: Homo sapiens
Identifier: CHEBI:75045

Targets:
1. dabrafenib (chemical) down-regulates the activity of BRAF by chemical inhibition. PMID 24720932
2. dabrafenib (chemical) down-regulates the activity of CDK16 by chemical inhibition. PMID 29112787
3. dabrafenib (chemical) down-regulates the activity of LIMK1 by chemical inhibition. PMID 24720932
4. dabrafenib (chemical) down-regulates the activity of NEK11 by chemical inhibition. PMID 24720932
5. dabrafenib (chemical) down-regulates the activity of NEK9 by chemical inhibition. PMID 29112787
6. dabrafenib (chemical) down-regulates the activity of RAF1 by chemical inhibition. PMID 24720932
7. dabrafenib (chemical) down-regulates the activity of SIK1 by chemical inhibition. PMID 24720932